Possible Homo sapiens genes, matched automatically to the figure's text: ORAI3, SGK1, MDM2, E11S, ELL

Caption: This scheme shows how Orai3 overexpression could contribute to the development of a resistant phenotype in ER+ BC cells to cytotoxic and chemo-induced apoptosis. The mechanism of action involves p53 protein degradation via the PI3K/Sgk-1 signaling pathway and its downtream ubiquitin ligases: Mdm2, on one hand, and Nedd4-2, most probably via Sek-1, on the other hand. A In ER+ BC empty vector (EV cells) cells, Orai3 mediates store-operated Ca2+ entry. PI3K/Sgk-1 survival signaling pathway is not fully activated, Sek-1 (a target of Sgk-1) is not phosphorylated by Sgk-1, and is thus activated. Sek-1 can thus phosphorylate the ubiquitin ligase Nedd4-2, inducing its inactivation via its sequestration with the 14-3-3 protein. The tumor suppressor protein p53 is expressed in EV cells, and can be activated upon stress signals inducing apoptotic death via its transcriptional activity. B In Orai3-overexpressing cells, Ca2+ entry is increased, activating PI3K/Sgk-1 survival signaling pathway. Sgk-1 (phosphorylated and activated by PI3K) phosphorylates and inactivates Sek-1. Sek-1 is therefore unable to phosphorylate Nedd4-2, which is thus able to interact with its target proteins (including either p53 regulators or p53 directly), ubiquitinylating them and inducing their degradation. p53 is largely downregulated in O3V cells. p53 is still regulated by the ubiquitin ligase Mdm2 (phosphorylated by Sgk-1 activation, but downregulated following p53 decreased levels)
Paper: Orai3 calcium channel and resistance to chemotherapy in breast cancer cells: the p53 connection. Jessy Hasna, et al. Cell Death Differ. 2018 Apr;25(4):691-705. PMC5864197, F7
Pathway figure: Orai3 calcium channel and resistance to chemotherapy in breast cancer cells: the p53 connection
